MCM8 mutation
KEGG variant 84515v1, Homo sapiens
Type: Loss of function
Gene: MCM8  minichromosome maintenance 8 homologous recombination repair factor

[Variations]
- mutations; OmimVar: 608187

[Networks]
- Interstrand crosslink repair (nt06508)

[Diseases]
- Premature ovarian failure (H00627)

[References]
- AlAsiri S et al. Exome sequencing reveals MCM8 mutation underlies ovarian failure and chromosomal instability. J Clin Invest 125:258-62 (2015) PMID:25437880
